MNXR185289: 3,15-acetyldeoxynivalenol 4-hydroxylase

Reaction: 3,15-acetyldeoxynivalenol + Reduced flavin + O2 = 3,15-diacetylnivalenol + Flavin + H2O
Not balanced or not checked.
Compounds:
- 3,15-acetyldeoxynivalenol (MNXM163176; metacycM:CPD-18418), C19H24O8, charge 0, SMILES CC(=O)OC[C@]12[C@H](O)C(=O)C(C)=C[C@H]1O[C@@H]1[C@H](OC(C)=O)C[C@@]2(C)C12CO2
- Reduced flavin (MNXM728242; seedM:cpd21035), C12H11N4O2*, charge 0, SMILES [*]N1C2=CC(C)=C(C)C=C2NC2C(=O)NC(=O)N=C21
- O2 (MNXM735438; chebi:15379), O2, charge 0, SMILES O=O
- 3,15-diacetylnivalenol (MNXM164191; metacycM:CPD-18422), C19H24O9, charge 0, SMILES CC(=O)OC[C@]12[C@H](O)C(=O)C(C)=C[C@H]1O[C@@H]1[C@H](OC(C)=O)[C@@H](O)[C@@]2(C)C12CO2
- Flavin (MNXM729101; seedM:cpd11630), C12H9N4O2*, charge 0, SMILES [*]N1C2=CC(C)=C(C)C=C2N=C2C(=O)NC(=O)N=C21
- H2O (WATER; mnx:WATER), H2O, charge 0, SMILES [H]O[H]

The same reaction in each source database:
- ModelSEED rxn43651 (3,15-acetyldeoxynivalenol 4-hydroxylase): O2 + Reduced flavin + 3,15-acetyl-deoxynivalenol = H2O + H+ + Flavin + 3,15-diacetyl-nivalenol
